Pathway figure: Endoplasmic Reticulum Stress, the Unfolded Protein Response, Autophagy, and the Integrated Regulation of Breast Cancer Cell Fate
Paper: Endoplasmic Reticulum Stress, the Unfolded Protein Response, Autophagy, and the Integrated Regulation of Breast Cancer Cell Fate. Robert Clarke, et al. Cancer Res. ;72(6):1321-1331. PMC3313080, Figure 2
Candidate Homo sapiens genes, from OCR of the figure and alias matching: ATF6, GC, ATF4, EIF2A, UNK, ATG12

Caption: A. The UPR is an adaptive signaling pathway where the proximal activators of each of its three arms (PERK, ATF6, IRE1α) are normally activated following their dissociation from HSPA5 (GRP78; BiP). When released from HSPA5 the N-terminal luminal domains of two PERK proteins bind together (), the resulting dimer undergoing an activating autophosphorylation; phosphorylation of PERK tyrosine-615 is a key event (). PERK is a type I transmembrane protein that phosphorylates the eukaryotic translation initiation factor 2 α-subunit (eIF2α) (). Phosphorylation of eIF2α at serine-51 blocks translational initiation () because, as a dominant negative inhibitor of eIF2β, the EI2F recycling required for further protein biosynthesis is blocked and the rate of protein biosynthesis is reduced (). Downstream events include the induction of ATF4 that then regulates expression of several genes including the proapoptotic DNA damage-inducible transcript 3 (DDI3; also known as CHOP or GADD153) (). The two mammalian ATF6 alleles (ATF6α; ATF6β) encode a type II transmembrane bZIP transcription factor. HSPA5 blocks two Golgi localization signals that are exposed upon its dissociation from ATF6 (). Following translocation to the Golgi, regulated intramembrane proteolysis by the site-1 (S1P) and -2 proteases (S2P) cleave ATF6α to its active p50 form (ATF6β plays only a minor role in the UPR). ATF6 p50 then enters the cytosol, translocates to the nucleus, and activates transcription in cooperation with the general transcription factor nuclear factor-Y (NF-Y) (,). Among the key genes regulated by ATF6 p50 are XBP1 (spliced in the IRE1α pathway) (), DDI3 (also induced in the PERK pathway) () and HSPA5 (regulates all three pathways ()). Activation of IRE1α and splicing of HAC1 (yeast) and XBP1, is the oldest and most conserved pathway for UPR signaling. Downstream targets of XBP1(S) include p58IPK and several UPR chaperones (). p58IPK represses PERK activity (). Thus, persistent XBP1(S) production in the face of continued EnR stress could shift UPR signaling from PERK to favor IRE1α and/or the integration of ATF6 (though increasing XBP1 transcription) and IRE1α (through increased XBP1 splicing) signaling.B. Two stem-loop structures, each containing a highly conserved CNGNNG motif, are cleaved. How the two exons are ligated in mammalian cells remains unclear; this function likely being different from that described for yeast (). XBP1 splicing may not be exclusively cytosolic but this remains controversial (). Other nucleotide substrates may exist for IRE1α but none is known to possess the stem-loop structures evident in XBP1 and HAC1.C. UPR modulates crosstalk between autophagy and apoptosis through various mechanisms. Stimulation of UPR results in an increase in CHOP that promotes apoptosis. Moreover, IRE1α activation promotes apoptosis by phosphorylation of JNK, directly and indirectly inactivating anti-apoptotic BCL2 proteins. UPR release of EnR Ca2+ also directly promotes apoptosis. UPR signaling also stimulates autophagy. Activation of PERK and the resulting phosphorylation of eIF2α promote autophagy through ATF4-mediated Atg12 transcription. Furthermore, IRE1α-mediated activation of JNK and the subsequent phosphorylation of BCL2 results in dissociation of the BCL2/BECN1 complex, promoting autophagy.D. Low intracellular glucose concentrations result in the accumulation of unfolded proteins, stimulating the release of the three UPR signaling arms (PERK, IRE1, and ATF6) by HSPA5, and activating the UPR. UPR signaling can activate autophagy resulting in increased degradation of cellular material and release of peptides, amino-acids, and fatty acids. During metabolic stress, a major role of the peroxisome proliferator-activated receptors (PPARs) is likely their ability to ensure adequate turn-over of peroxisomes to manage a greater metabolic requirement for release of the energy stored in the longer chain fatty acids. Autophagy degradation byproducts (amino acids, carbohydrates and short chain fatty acids) promote the TCA cycle and the corresponding generation of ATP. Formation of ATP by mitochondria, using the raw material provided by autophagy, enables the cell to cope with the low glucose levels and promotes survival.
